Curated chemical-gene interactions, Comparative Toxicogenomics Database
Organism: Rattus norvegicus

The compound results in decreased expression of protein:
- Bcap31, Fis1, Kcnip1, Mfn1, Mfn2, Rmdn3, Sqstm1, Vapb (PMID 35090998)
- Ldha, Pygb, Slc16a1, Slc16a3, Slc16a7, Slc2a1 (PMID 29264619)
- Egr1, Fos (PMID 19643171)
- Jun (PMID 21624330)

The compound results in increased expression of protein:
- Atg12, Atg7, Becn1, Lamp2, Nox4, Rab7a, Stx17, Ulk1 (PMID 35090998)
- Casp3, Casp9 (PMID 21793157)
- Ldhb (PMID 29264619)

The compound results in decreased expression of mRNA:
- Ldha, Pygb, Slc16a1, Slc16a3, Slc16a7, Slc2a1 (PMID 29264619)
- Egr1, Jun (PMID 21624330)

The compound results in decreased expression of:
- Gls, Glul, Slc1a2, Slc1a3 (PMID 29353069)

The compound results in increased expression of:
- Grin1, Grin2a, Grin2b (PMID 29353069)

The compound results in decreased expression of protein modified form:
- Mtor, Ulk1 (PMID 35090998)

The compound results in decreased phosphorylation of protein:
- Camk4 (PMID 19643171)

The compound results in increased expression of mRNA:
- Ldhb (PMID 29264619)

The compound results in increased expression of protein modified form:
- Map1lc3b (PMID 35090998)

Effects on cell and tissue processes:
- [the compound results in increased peptidyl-threonine phosphorylation] which results in increased AMP-activated protein kinase activity, in Hippocampus (PMID 35090998)
- the compound affects apoptotic process, in Astrocytes, Cells, Cultured (PMID 21793157)
- Colforsin inhibits the reaction [the compound results in increased cell death], in Brain, Astrocytes, Cells, Cultured (PMID 29264619)
- the compound results in increased cell death, in Brain, Astrocytes, Cells, Cultured (PMID 29264619)
- Rolipram inhibits the reaction [the compound results in increased cell death], in Brain, Astrocytes, Cells, Cultured (PMID 29264619)
- the compound results in increased glutathione metabolic process, in Hippocampus (PMID 35090998)
- [the compound results in increased glutathione metabolic process] which results in decreased abundance of Glutathione, in Hippocampus (PMID 35090998)
- the compound results in decreased glycogen biosynthetic process, in Brain, Astrocytes, Cells, Cultured (PMID 29264619)
- Colforsin inhibits the reaction [the compound results in decreased glycogen phosphorylase activity], in Brain, Astrocytes, Cells, Cultured (PMID 29264619)
- the compound results in decreased glycogen phosphorylase activity, in Brain, Astrocytes, Cells, Cultured (PMID 29264619)
- Rolipram inhibits the reaction [the compound results in decreased glycogen phosphorylase activity], in Brain, Astrocytes, Cells, Cultured (PMID 29264619)
- Colforsin inhibits the reaction [the compound results in decreased lactate biosynthetic process], in Brain, Astrocytes, Cells, Cultured (PMID 29264619)
- the compound results in decreased lactate biosynthetic process, in Brain, Astrocytes, Cells, Cultured (PMID 29264619)
- Rolipram inhibits the reaction [the compound results in decreased lactate biosynthetic process], in Brain, Astrocytes, Cells, Cultured (PMID 29264619)
- the compound results in decreased lactate dehydrogenase activity, in Brain, Astrocytes, Cells, Cultured (PMID 29264619)
- the compound results in increased lipid oxidation, in Hippocampus (PMID 35090998)
- [the compound results in increased lipid oxidation] which results in increased abundance of Malondialdehyde, in Hippocampus (PMID 35090998)
- the compound results in decreased mitochondrion-endoplasmic reticulum membrane tethering, in CA1 Region, Hippocampal (PMID 35090998)
- the compound results in increased negative regulation of superoxide dismutase activity, in Hippocampus (PMID 35090998)
- the compound results in increased peptidyl-threonine phosphorylation, in Hippocampus (PMID 35090998)
- the compound results in increased positive regulation of neuron death, in CA1 Region, Hippocampal (PMID 35090998)
- the compound results in increased positive regulation of neuron death, in CA3 Region, Hippocampal (PMID 35090998)
- the compound results in increased positive regulation of neuron death, in Dentate Gyrus (PMID 35090998)
- the compound results in increased positive regulation of reactive oxygen species biosynthetic process, in Hippocampus (PMID 35090998)
- the compound results in increased protein lipidation involved in autophagosome assembly, in Hippocampus (PMID 35090998)
- the compound affects regulation of mitochondrial membrane potential, in Astrocytes, Cells, Cultured (PMID 21793157)
- the compound results in increased release of cytochrome c from mitochondria, in Astrocytes, Cells, Cultured (PMID 21793157)

Compound: lanthanum chloride (MeSH C028521)
